Organism: Homo sapiens

Regulation collected from pathway and interaction resources:
- CREBBP (Histone lysine acetyltransferase CREBBP) activates [this gene product] [HPRD, Wang; PMID 12929931]
- PBX1 (Pre-B-cell leukemia transcription factor 1) induces transcription of [this gene product] [Pavlidis2021; PMID 20627960]
- hsa-miR-192-5p targets the mRNA of [this gene product] [miRTarBase; PMID 34104082]
- Binding partners, no direction known: ALX4 [HINT, HPRD; PMID 9847249]; IPO13 [HPRD, InnateDB, SPIKE; PMID 16189514]

Intercellular roles and location: intracellular

Target: ALX1
Identifier: Q15699
Protein name: ALX homeobox protein 1